diauxic (TOP) (SBML model, repository matthiaskoenig/sbmlutils)

Diauxic Growth Model
Model version: 11
TOP model
Main comp DFBA model by combining fba, update and bounds model with additional kinetics in the top model.
Description
Dynamic Flux Balance Analysis of Diauxic Growth in Escherichia coli
The key variables in the mathematical model of the metabolic network are the glucose concentration (Glcxt), the acetate concentration (Ac), the biomass concentration (X), and the oxygen concentration (O2) in the gas phase.
This file has been produced by Matthias Koenig.
Copyright © 2017 Matthias Koenig
Redistribution and use of any part of this model, with or without modification, are permitted provided that the following conditions are met:
Redistributions of this SBML file must retain the above copyright notice, this list of conditions and the following disclaimer.
Redistributions in a different form must reproduce the above copyright notice, this list of conditions and the following disclaimer in the documentation and/or other materials provided with the distribution.

Compartments: bioreactor (size 1)

Species
- glucose: symbol Glcxt; initial 10.8
- acetate: symbol Ac; initial 0.4
- oxygen: symbol O2; initial 0.21
- biomass: symbol X; initial 0.001
- dummy_S: initial 0

Reactions
1. EX_Glcxt: (nothing) => dummy_S
   rate = 0
2. EX_Ac: (nothing) => dummy_S
   rate = 0
3. EX_O2: (nothing) => dummy_S
   rate = 0
4. EX_X: (nothing) => dummy_S
   rate = 0
5. oxygen transfer: (nothing) => oxygen
   rate = kLa * (O2_ref - O2) * bioreactor

Rules and equations
- pEX_Glcxt = EX_Glcxt
- pEX_Ac = EX_Ac
- pEX_O2 = EX_O2
- pEX_X = EX_X

Parameters
dt = 0.1 3600*second; lb_EX_Glcxt = -10 10^-3 mole 3600*second^-1; ub_EX_Glcxt = 1000 10^-3 mole 3600*second^-1; lb_EX_Ac = -1000 10^-3 mole 3600*second^-1; ub_EX_Ac = 1000 10^-3 mole 3600*second^-1; lb_EX_O2 = -15 10^-3 mole 3600*second^-1; ub_EX_O2 = 1000 10^-3 mole 3600*second^-1; lb_EX_X = -1000 10^-3 mole 3600*second^-1; ub_EX_X = 1000 10^-3 mole 3600*second^-1; O2_ref (O2 reference) = 0.21 10^-3 mole litre^-1; kLa (O2 mass transfer) = 3 3600*second^-1